EIF5A-LYSINE (cpd26997) in ModelSEED biochemistry

formula C6H14N2OR2, charge 2; SMILES *[NH2+][C@@H](CCCC[NH3+])C(*)=O

Synonyms: an [eIF5A-precursor]-lysine; an eIF5A lysine; an eIF5A-L-lysine

MetaCyc EIF5A-LYSINE

Consumed in:
- Spermidine + EIF5A-LYSINE <=> 1,3-Propanediamine + CPD-9973 (rxn17644, EC 2.5.1.46)
- EIF5A-LYSINE + N-4-aminobutylidene-enzyme-lysine <=> N-4-aminobutylidene-eIF5A-lysine + Protein-L-lysine (rxn23658)
- EIF5A-LYSINE + N-4-aminobutylidene-enzyme-lysine <=> BCCP-monomers + N-4-aminobutylidene-eIF5A-lysine (rxn41461)